TAOK2: pathway-derived functional interactions
Reactome functional interaction network. Organism: Homo sapiens.

- TAOK2 acts on [activation] MAP2K3, MAP2K6.
- TAOK2 is acted on by [activation] ATM.